Pathway figure: Linear Motifs in T cell receptor signalling pathway hsa04660
Paper: Experimental detection of short regulatory motifs in eukaryotic proteins: tips for good practice as well as for bad. Toby J. Gibson, et al. Cell Commun Signal. 2015;13:42. PMC4652402, F2
Automatic matches of the figure's words to Homo sapiens gene names (unchecked): LCK, CD4, CBL, FYN, ZAP70, CDC42, RHO, LAT, ITK, GRB2, IL2, IL4, IL10, RASGRP1, IFNG, BCL10, ICOS

Caption: Linear Motifs in T cell receptor signalling pathway hsa04660. “T cell receptor signaling pathway” obtained from KEGG [] and redrawn using Cytoscape [] and KEGGScape []. Colour coding illustrates the use of linear motifs according to instances annotated in ELM [] as follows: docking motifs in blue; degradation motifs (degrons) in yellow; ligand-binding motifs in green; sites for post-translational modification in pink; and targeting/trafficking motifs in orange. Note that only motif interactions annotated in the ELM resource have been considered for colouring: Other functionality is not coloured
